ridaforolimus
Homo sapiens, Comparative Toxicogenomics Database, MeSH C515074

Ridaforolimus results in decreased activity of protein:
- MTOR (PMID 32949624)

Interactions in context:
- ridaforolimus inhibits the reaction [Radon results in increased expression of ACTA2 protein] (PMID 32949624)
- ridaforolimus inhibits the reaction [Radon results in decreased expression of CDH1 protein] (PMID 32949624)
- ridaforolimus inhibits the reaction [Radon results in increased expression of CDH2 protein] (PMID 32949624)
- ridaforolimus inhibits the reaction [Radon results in increased expression of FN1 protein] (PMID 32949624)
- ridaforolimus inhibits the reaction [Radon results in increased expression of MTOR protein modified form] (PMID 32949624)
- ridaforolimus inhibits the reaction [Radon results in increased expression of SNAI1 protein] (PMID 32949624)
- ridaforolimus inhibits the reaction [Radon results in increased expression of VIM protein] (PMID 32949624)

Effects on cell and tissue processes:
- ridaforolimus inhibits the reaction [Radon results in increased activation of protein kinase B activity], in Bronchi, Epithelial Cells, Cell Line, Transformed (PMID 32949624)
- ridaforolimus inhibits the reaction [Radon results in increased negative regulation of cell adhesion], in Bronchi, Epithelial Cells, Cell Line, Transformed (PMID 32949624)
- ridaforolimus inhibits the reaction [Radon results in increased positive regulation of epithelial cell proliferation], in Bronchi, Epithelial Cells, Cell Line, Transformed (PMID 32949624)
- ridaforolimus inhibits the reaction [Radon results in increased positive regulation of epithelial to mesenchymal transition], in Bronchi, Epithelial Cells, Cell Line, Transformed (PMID 32949624)
